Pathway figure: Calcium/calmodulin-mediated microbial symbiotic interactions in plants
Paper: Calcium/calmodulin-mediated microbial symbiotic interactions in plants. Peiguo Yuan, et al. Front Plant Sci. 2022;13:984909. PMC9623113, F1

Caption: Ca2+ signals mediate local symbiotic signaling pathways in the root. Plants recognize the Nod factor via Nod factor perception (NFP)/Nod Factor Receptor 5 (NFR5) and LysM receptor kinase 3 (LYK3)/NFR1 subsequently activate the leucine-rich repeat receptor-like kinases which include the symbiotic receptor kinase LjSYMRK in Lotus and MtDMI2 in Medicago truncatula. The activated LjSYMRK/MtDMI2 may directly open unknown cytoplasmic membrane-localized Ca2+ channels or indirectly regulate Ca2+ channels through ROS signaling pathway, to induce cytosolic Ca2+ influxes. Meanwhile, LjSYMRK/MtDMI2 interacts with 3-Hydroxy-3-Methylglutaryl Coenzyme A Reductase (HMGR) to initiate the biosynthesis of mevalonate. The mevalonate accumulation activates LjPOLLUX and LjCASTOR/MtDMI1. MtDM1/LjPOLLUX and LjCASTOR interact with the nuclear envelope (NE)-localized channels, CNGC15s (CNGC15a, b or c), to regulate Nod factor-induced Ca2+ inflex into the nucleus from the NE or endoplasmic reticulum. Ca2+-bound MtCaM2 interacts with CNGC15s, causing its closure and thus acting as a negative feedback loop for ion channels. Meanwhile, the nuclear localized Ca2+ pump, MtMCA8, uses ATP to transport the Ca2+ ions from the nucleus back to NE or ER to maintain the Ca2+ oscillation. In addition, a potential component of the nuclear pore complex (NPC), nucleoporins, such as NUP133 and UNP85, are essential for the Nod-factor-induced nuclear Ca2+ oscillation. The symbiotic Ca2+ signal is decoded by CaM to activate down-stream phosphorylation events, through the Ca2+- and CaM-dependent protein kinase, LjCCaMK or MtDMI3. The activated LjCCaMK or MtDMI3 phosphorylates LjCYCLOPS or MtIPD3, which is a transcription factor. The phosphorylated LjCYCLOPS or MtIPD3 associates with DELLA, NSP2 and NSP1 to form a complex, which binds to the promoter of symbiosis-associated genes to induce their expression, which ultimately leads to nodulation.
